RHEA:71643: guanosine + NAD(+) = N(2)-(ADP-D-ribosyl)-guanosine + nicotinamide + H(+)

Left side:
- guanosine: CHEBI:16750; formula C10H13N5O5, charge 0; SMILES Nc1nc2c(ncn2[C@@H]2O[C@H](CO)[C@@H](O)[C@H]2O)c(=O)[nH]1
- NAD(+) [NAD(1−)]: CHEBI:57540; formula C21H26N7O14P2, charge -1; SMILES NC(=O)c1ccc[n+]([C@@H]2O[C@H](COP(=O)([O-])OP(=O)([O-])OC[C@H]3O[C@@H](n4cnc5c(N)ncnc54)[C@H](O)[C@@H]3O)[C@@H](O)[C@H]2O)c1
Right side:
- N(2)-(ADP-D-ribosyl)-guanosine [N2-(ADP-D-ribosyl)-guanosine(2−)]: CHEBI:142714; formula C25H32N10O18P2, charge -2; SMILES Nc1ncnc2c1ncn2[C@@H]1O[C@H](COP(=O)([O-])OP(=O)([O-])OC[C@H]2OC(Nc3nc4c(ncn4[C@@H]4O[C@H](CO)[C@@H](O)[C@H]4O)c(=O)[nH]3)[C@H](O)[C@@H]2O)[C@@H](O)[C@H]1O
- nicotinamide: CHEBI:17154; formula C6H6N2O, charge 0; SMILES NC(=O)c1cccnc1
- H(+) [hydron]: CHEBI:15378; formula H, charge 1; SMILES [H+]
Reaction SMILES (left to right): NC1=NC2=C(N=CN2[C@@H]2O[C@H](CO)[C@@H](O)[C@H]2O)C(=O)N1.NC(=O)C1=CC=C[N+]([C@@H]2O[C@H](COP(=O)([O-])OP(=O)([O-])OC[C@H]3O[C@@H](N4C=NC5=C4N=CN=C5N)[C@H](O)[C@@H]3O)[C@@H](O)[C@H]2O)=C1>>NC1=NC=NC2=C1N=CN2[C@@H]1O[C@H](COP(=O)([O-])OP(=O)([O-])OC[C@H]2OC(NC3=NC4=C(N=CN4[C@@H]4O[C@H](CO)[C@@H](O)[C@H]4O)C(=O)N3)[C@H](O)[C@@H]2O)[C@@H](O)[C@H]1O.NC(=O)C1=CC=CN=C1.[H+]
Status: approved, chemically balanced.

Enzymes curated in Swiss-Prot (1 proteins, 1 organisms):
- Streptomyces coelicolor (strain ATCC BAA-471 / A3(2) / M145): SCO5461, Guanine-specific ADP-ribosyl transferase (Q9L1E4; experimental; PMID:23212047)

Literature: PMID:23212047
